MNXR184093: reaction in the MetaNetX namespace

Reaction: 1,2-di-(9Z,12Z-octadecadienoyl)-sn-glycero-3-phosphocholine (MNXM6595) + 2 FERROCYTOCHROME-B5 (MNXM726613) + O2 (MNXM735438) = 2 FERRICYTOCHROME-B5 (MNXM726595) + 1-(9Z,12Z-octadecadienoyl)-2-(9Z,12Z,15Z-octadecatrienoyl)-sn-glycero-3-phosphocholine (MNXM7978) + 2 H2O (WATER)
Not balanced or not checked.
Compounds:
- 1,2-di-(9Z,12Z-octadecadienoyl)-sn-glycero-3-phosphocholine (MNXM6595; chebi:42027), C44H80NO8P, charge 0, SMILES CCCCC/C=C\C/C=C\CCCCCCCC(=O)OC[C@H](COP(=O)([O-])OCC[N+](C)(C)C)OC(=O)CCCCCCC/C=C\C/C=C\CCCCC
- FERROCYTOCHROME-B5 (MNXM726613; seedM:cpd27031), C34H30FeN4O4*, charge -2, SMILES [*][Fe-2]123N4C5=CC6=C(C=C)C(C)=C(C=C7C(C)=C(CCC(=O)[O-])C(=[N+]71)[CH+]C1=C(CCC(=O)[O-])C(C)=C(C=C4C(C=C)=C5C)N12)N63
- O2 (MNXM735438; chebi:15379), O2, charge 0, SMILES O=O
- FERRICYTOCHROME-B5 (MNXM726595; seedM:cpd27029), C34H30FeN4O4*, charge -1, SMILES [*][Fe-]123N4C5=CC6=C(C=C)C(C)=C(C=C7C(C)=C(CCC(=O)[O-])C(=[N+]71)[CH+]C1=C(CCC(=O)[O-])C(C)=C(C=C4C(C=C)=C5C)N12)N63
- 1-(9Z,12Z-octadecadienoyl)-2-(9Z,12Z,15Z-octadecatrienoyl)-sn-glycero-3-phosphocholine (MNXM7978; chebi:89577), C44H78NO8P, charge 0, SMILES CC/C=C\C/C=C\C/C=C\CCCCCCCC(=O)O[C@H](COC(=O)CCCCCCC/C=C\C/C=C\CCCCC)COP(=O)([O-])OCC[N+](C)(C)C
- H2O (WATER; mnx:WATER), H2O, charge 0, SMILES [H]O[H]

The same reaction in each source database:
- ModelSEED rxn41517: O2 + 2 H+ + 1,2-(9Z,12Z-octadecadienoyl)-sn-glycero-3-phosphocholine + 2 FERROCYTOCHROME-B5 = 2 H2O + 1-(9Z,12Z-octadecadienoyl)-2-(9Z,12Z,15Z-octadecatrienoyl)-sn-glycero-3-phosphocholine + 2 FERRICYTOCHROME-B5
